Pathway figure: Renal protective effects of therapeutic strategies targeting the histone modification network in DN
Paper: Beyond hyperglycemia: histone modification-mediated epigenetic dysregulation in diabetic retinopathy and nephropathy. Minxuan Tang, et al. Diabetol Metab Syndr. 2026;18(NA). PMC13032366, F4
Text mining of the figure suggests these Homo sapiens genes: HDAC1, KMT5A, IRAK1, SUV39H1, USP22, SIRT1, GAS5, EZH2, RFX1, ENO1, PFN2, ETS1, SIRT6, NOTCH1, NOTCH4, PAX6, LPA, EGR1, NLRP3

Caption: Renal protective effects of therapeutic strategies targeting the histone modification network in DN. (A) Anti-inflammatory strategies via restoring repressive chromatin at pro-inflammatory loci. In DN, increased histone acetylation at inflammatory gene promoters contributes to sustained inflammatory transcription. Apelin-13 upregulates HDAC1, thereby reducing renal pro-inflammatory histone H3 acetylation marks (H3K9ac, H3K18ac, H3K23ac) and ameliorating glomerular dysfunction and inflammatory injury. In parallel, inhibition of HDAC6 mitigates DN by suppressing NLRP3-mediated pyroptosis. Histone methylation homeostasis also constrains inflammation: hyperglycemia-induced loss of the CREB/KMT5A axis reduces the repressive mark H4K20me1, derepressing PTP1B and IRAK1, which promotes NF-κB signaling and endothelial inflammation; thus, restoring KMT5A/H4K20me1 is predicted to reinforce inflammatory gene silencing. Finally, SUV39H1-dependent H3K9me3 may represent a compensatory repressive program in human DN tubulointerstitium, suggesting stage-dependent opportunities for sustaining inhibitory methylation marks. (B) Anti-fibrotic strategies targeting histone deacetylation, methylation, and ubiquitination to suppress pro-fibrotic programs and EndMT. A central anti-fibrotic approach is to stabilize or activate protective sirtuins. In mesangial cells, AGEs/RAGE downregulate the deubiquitinase USP22, accelerating SIRT1 ubiquitination/degradation; restoring USP22–SIRT1 preserves repression of fibronectin (FN) and TGF-β1 expression. In proximal tubules, the Nampt–SIRT6 axis functions as another protective pathway; Nampt loss lowers SIRT6, and SIRT6 deficiency is sufficient to recapitulate a fibrotic phenotype, supporting SIRT6 as a key anti-fibrotic effector. Repressive methylation programs centered on EZH2/H3K27me3 restrain fibrosis: lncRNA GAS5 recruits EZH2 to deposit H3K27me3 at the MMP-9 promoter, limiting MMP-9 expression and fibrosis; GAS5 loss derepresses MMP-9, while GAS5 restoration alleviates fibrosis. Conversely, high glucose–induced miR-101b reduces EZH2 (and concomitantly increases demethylases JMJD3/KDM6A), shifting chromatin toward H3K27me3 loss and depression of pro-fibrotic/inflammatory transcriptional programs. Endothelial-to-mesenchymal transition (EndMT) is promoted by reduced KMT5A/H4K20me1, which cooperates with transcriptional programs (e.g., ENO1 and ETS1/PFN2 axes) to drive EndMT; thus, restoring KMT5A is a rational anti-EndMT strategy. In addition, drug repurposing highlights histone ubiquitination–methylation crosstalk: in STZ-diabetic rats, aspirin reduces the H2A deubiquitinase Mysm1, increasing H2AK119ub, which downregulates the pro-fibrotic methyltransferase SET7, thereby preventing renal fibrosis. More broadly, altered H2AK119ub/H2BK120ub can modulate downstream methyltransferases (e.g., SET7/9 and SUV39H1) to reshape fibrotic chromatin states. (C) Epigenetic interventions for podocyte protection through sirtuin activation and maintenance of EZH2-dependent repression. Podocyte survival is supported by both non-cell-autonomous and cell-intrinsic epigenetic mechanisms. Early diabetes downregulates SIRT1 in proximal tubules, weakening tubule-to-podocyte metabolic support via reduced nicotinamide mononucleotide (NMN) secretion and compromising the glomerular filtration barrier. Within podocytes, SIRT6 is decreased in DN; SIRT6 restoration promotes a repressive chromatin state via H3K9 deacetylation, suppressing pathogenic Notch1/4 and uPAR, while activating PI3K/AKT signaling to enhance cytoskeletal stability, autophagy, and anti-apoptotic responses. A selective SIRT6 agonist (UBCS039) improves renal injury in db/db mice, supporting druggability. Maintenance of EZH2-mediated H3K27me3 is necessary for podocyte survival under diabetic stress. Multiple DN signals converge to reduce EZH2/H3K27me3 and derepress injury genes: miR-101 suppresses EZH2, derepressing Pax6 and inducing TxnIP; AGEs suppress NIPP1, reducing EZH2 and H3K27me3; and LPA/LPAR1 signaling decreases EZH2/H3K27me3 at the Egr1 promoter, activating NLRP3 inflammasome-dependent pyroptosis. Pharmacologic inhibition of LPAR1 blocks this pathogenic cascade
